Coenzyme A biosynthesis in Roseiflexus castenholzii (strain DSM 13941 / HLO8)

Class: Cofactor biosynthesis

Sub-pathway: CoA from (R)-pantothenate
Step 1 of 5: Type III pantothenate kinase, gene coaX (Rcas_1296), UniProt A7NF27, EC 2.7.1.33
  (R)-pantothenate + ATP = (R)-4'-phosphopantothenate + ADP + H(+) [RHEA:16373]
  Cofactors: NH4(+), K(+)
  Location: Cytoplasm
  Function: Catalyzes the phosphorylation of pantothenate (Pan), the first step in CoA biosynthesis.
  Evidence for the pathway: by sequence model
Step 4 of 5: Phosphopantetheine adenylyltransferase, gene coaD (Rcas_1807), UniProt A7NK79, EC 2.7.7.3
  (R)-4'-phosphopantetheine + ATP + H(+) = 3'-dephospho-CoA + diphosphate [RHEA:19801]
  Cofactors: Mg(2+)
  Location: Cytoplasm
  Evidence for the pathway: by sequence model
